# Chorismate synthase (gene AROC, UniProt Q1J7B2, HMDBP12896); also called CS, 5-enolpyruvylshikimate-3-phosphate phospholyase

Organism: Streptococcus pyogenes MGAS10750
EC: 4.2.3.5
Specific function: Catalyzes the anti-1,4-elimination of the C-3 phosphate and the C-6 proR hydrogen from 5-enolpyruvylshikimate-3-phosphate (EPSP) to yield chorismate, which is the branch point compound that serves as the starting substrate for the three terminal pathways of aromatic amino acid biosynthesis. This reaction introduces a second double bond into the aromatic ring system.
Domains: Chorismate_synt (PF01264)

## Associated metabolites
D-Erythrose

## Pathways
Biosynthesis of amino acids (map01230); Biosynthesis of secondary metabolites (map01110); chorismate biosynthesis; Phenylalanine, tyrosine and tryptophan biosynthesis (map00400)

## Gene Ontology
Biological process: cellular amino acid biosynthetic process; aromatic amino acid family biosynthetic process; chorismate biosynthetic process
Molecular function: chorismate synthase activity

## References
PMID 16636287